slc30a5 (ZFIN:ZDB-GENE-040718-6)
GO-CAM causal activity model. Organism: Danio rerio.

Annotated activities:
- slc30a5 acts causally upstream of or within response to zinc ion [direct assay: PMID 18477665]
- slc30a5 acts causally upstream of or within zinc ion transport [sequence similarity: PMID 16500426]
- slc30a5 has zinc ion transmembrane transporter activity [sequence similarity: PMID 16500426]